Organism: Actinobacillus pleuropneumoniae serotype 7 (strain AP76)

Member: D-alanine--D-alanine ligase, gene ddl (APP7_0020), UniProt B3GZL0, EC 6.3.2.4
  2 D-alanine + ATP = D-alanyl-D-alanine + ADP + phosphate + H(+) [RHEA:11224]
  Cofactors: Mg(2+), Mn(2+)
  Location: Cytoplasm
  Function: Cell wall formation.
  Evidence for the pathway: by sequence model
Member: Phospho-N-acetylmuramoyl-pentapeptide-transferase, gene mraY (APP7_0015), UniProt B3GZK5, EC 2.7.8.13
  UDP-N-acetyl-alpha-D-muramoyl-L-alanyl-gamma-D-glutamyl-meso-2,6-diaminopimeloyl-D-alanyl-D-alanine + di-trans,octa-cis-undecaprenyl phosphate = di-trans,octa-cis-undecaprenyl diphospho-N-acetyl-alpha-D-muramoyl-L-alanyl-D-glutamyl-meso-2,6-diaminopimeloyl-D-alanyl-D-alanine + UMP [RHEA:28386]
  Cofactors: Mg(2+)
  Location: Cell inner membrane; Multi-pass membrane protein
  Evidence for the pathway: by sequence model
Member: UDP-N-acetylglucosamine 1-carboxyvinyltransferase, gene murA (APP7_1337), UniProt B3H259, EC 2.5.1.7
  phosphoenolpyruvate + UDP-N-acetyl-alpha-D-glucosamine = UDP-N-acetyl-3-O-(1-carboxyvinyl)-alpha-D-glucosamine + phosphate [RHEA:18681]
  Location: Cytoplasm
  Function: Cell wall formation. Adds enolpyruvyl to UDP-N-acetylglucosamine.
  Evidence for the pathway: by sequence model
Member: UDP-N-acetylmuramate--L-alanine ligase, gene murC (APP7_0019), UniProt B3GZK9, EC 6.3.2.8
  UDP-N-acetyl-alpha-D-muramate + L-alanine + ATP = UDP-N-acetyl-alpha-D-muramoyl-L-alanine + ADP + phosphate + H(+) [RHEA:23372]
  Location: Cytoplasm
  Function: Cell wall formation.
  Evidence for the pathway: by sequence model
Member: UDP-N-acetylglucosamine--N-acetylmuramyl-(pentapeptide) pyrophosphoryl-undecaprenol N-acetylglucosamine transferase, gene murG (APP7_0018), UniProt B3GZK8, EC 2.4.1.227
  di-trans,octa-cis-undecaprenyl diphospho-N-acetyl-alpha-D-muramoyl-L-alanyl-D-glutamyl-meso-2,6-diaminopimeloyl-D-alanyl-D-alanine + UDP-N-acetyl-alpha-D-glucosamine = di-trans,octa-cis-undecaprenyl diphospho-[N-acetyl-alpha-D-glucosaminyl-(1->4)]-N-acetyl-alpha-D-muramoyl-L-alanyl-D-glutamyl-meso-2,6-diaminopimeloyl-D-alanyl-D-alanine + UDP + H(+) [RHEA:31227]
  Location: Cell inner membrane; Peripheral membrane protein; Cytoplasmic side
  Function: Cell wall formation. Catalyzes the transfer of a GlcNAc subunit on undecaprenyl-pyrophosphoryl-MurNAc-pentapeptide (lipid intermediate I) to form undecaprenyl-pyrophosphoryl-MurNAc-(pentapeptide)GlcNAc (lipid intermediate II).
  Evidence for the pathway: by sequence model
Member: Glutamate racemase, gene murI (APP7_1928), UniProt B3GZ94, EC 5.1.1.3
  L-glutamate = D-glutamate [RHEA:12813]
  Evidence for the pathway: by sequence model

Pathway: peptidoglycan biosynthesis (cell wall biogenesis) in Actinobacillus pleuropneumoniae serotype 7 (strain AP76).
